Curated model of A. baumannii AYE (BioModels MODEL2406250007): BETAINE transport
Organism: Acinetobacter baumannii AYE
1 reaction and 1 gene.

reaction | equation | compartment | EC | gene rule | PMID
GLYBabc: Glycine betaine transport via ABC system | ATP [cytosol] + Glycine betaine [extracellular space] + H2O [cytosol] => ADP [cytosol] + Glycine betaine [cytosol] + H+ [cytosol] + Phosphate [cytosol] | several | - | ABAYE_RS15395 | -